# The Small Nuclear RNA Exporter (snRNA-E) Family (TC 9.A.60)

Transporter Classification Database family. Class 9: Incompletely Characterized Transport Systems; subclass 9.A: Recognized transporters of unknown biochemical mechanism.

Phosphorylated adaptor for RNA export (PHAX) (phosphorylated in the nucleus, dephosphorylated in the cytoplasm) is the key export mediator for spliceosomal U small nuclear RNA (snRNA) precursors in metazoa. PHAX is enriched in Cajal bodies (CBs), nuclear subdomains involved in the biogenesis of small ribonucleoproteins. Suzuki et al. (2010) showed that U snRNA precursors microinjected into Xenopus laevis oocyte nuclei temporarily concentrate in CBs but gradually decrease as RNA export proceeds. Inhibition of PHAX activity in a dominant-negative PHAX mutant inhibits U snRNA export and simultaneously enhances accumulation of U snRNA precursors in CBs, indicating that U snRNA binding to PHAX is required for efficient exit of U snRNAs from CBs. Similar results were obtained with U snRNAs transcribed from microinjected genes (Suzuki et al., 2010).